Lofepramine
Homo sapiens, Comparative Toxicogenomics Database, MeSH D008127

Lofepramine results in decreased activity of protein:
- KCNH2 (PMID 28551711)
